hsa-miR-3165
Mus musculus, miRTarBase

Content: experimentally tested microRNA to target interactions; genes are those of the organism named

Weak evidence from HITS-CLIP聽, PMID 24038734 (1):
- Txlna (taxilin alpha)
